Left side:
- S-(2-aminoethyl)-L-cysteine [L-thialysinium]: CHEBI:156132; formula C5H13N2O2S, charge 1; SMILES [NH3+]CCSC[C@H]([NH3+])C(=O)[O-]
- NAD(+) [NAD(1−)]: CHEBI:57540; formula C21H26N7O14P2, charge -1; SMILES NC(=O)c1ccc[n+]([C@@H]2O[C@H](COP(=O)([O-])OP(=O)([O-])OC[C@H]3O[C@@H](n4cnc5c(N)ncnc54)[C@H](O)[C@@H]3O)[C@@H](O)[C@H]2O)c1
- H2O [water]: CHEBI:15377; formula H2O, charge 0; SMILES O
Right side:
- S-(acetaldehyde)-L-cysteine [S-(acetaldehyde)-L-cysteine zwitterion]: CHEBI:156378; formula C5H9NO3S, charge 0; SMILES [NH3+][C@@H](CSCC=O)C(=O)[O-]
- NH4(+) [ammonium]: CHEBI:28938; formula H4N, charge 1; SMILES [NH4+]
- NADH [NADH(2−)]: CHEBI:57945; formula C21H27N7O14P2, charge -2; SMILES NC(=O)C1=CN([C@@H]2O[C@H](COP(=O)([O-])OP(=O)([O-])OC[C@H]3O[C@@H](n4cnc5c(N)ncnc54)[C@H](O)[C@@H]3O)[C@@H](O)[C@H]2O)C=CC1
- H(+) [hydron]: CHEBI:15378; formula H, charge 1; SMILES [H+]
Reaction SMILES (left to right): [NH3+]CCSC[C@H]([NH3+])C(=O)[O-].NC(=O)C1=CC=C[N+]([C@@H]2O[C@H](COP(=O)([O-])OP(=O)([O-])OC[C@H]3O[C@@H](N4C=NC5=C4N=CN=C5N)[C@H](O)[C@@H]3O)[C@@H](O)[C@H]2O)=C1.[H]O[H]>>[NH3+][C@@H](CSCC=O)C(=O)[O-].[H][N+]([H])([H])[H].NC(=O)C1=CN([C@@H]2O[C@H](COP(=O)([O-])OP(=O)([O-])OC[C@H]3O[C@@H](N4C=NC5=C4N=CN=C5N)[C@H](O)[C@@H]3O)[C@@H](O)[C@H]2O)C=CC1.[H+]
Status: approved, chemically balanced.

Literature: PMID:14766574

These participants make up RHEA:65196: S-(2-aminoethyl)-L-cysteine + NAD(+) + H2O = S-(acetaldehyde)-L-cysteine + NH4(+) + NADH + H(+)
Gene Ontology function: GO:0050018 amino-acid dehydrogenase [NAD(P)+] activity
Comment: RHEA:65196 part of RHEA:64800
Specific form of: an L-alpha-amino acid + NAD(+) + H2O = a 2-oxocarboxylate + NH4(+) + NADH + H(+) (RHEA:10396)
